Protein lipoylation via endogenous pathway in Cytophaga hutchinsonii (strain ATCC 33406 / DSM 1761 / CIP 103989 / NBRC 15051 / NCIMB 9469 / D465)

Class: Protein modification

Sub-pathway: protein N(6)-(lipoyl)lysine from octanoyl-[acyl-carrier-protein]
Step 1 of 2: Octanoyltransferase, gene lipB (CHU_0466), UniProt Q11XW2, EC 2.3.1.181
  octanoyl-[ACP] + L-lysyl-[protein] = N(6)-octanoyl-L-lysyl-[protein] + holo-[ACP] + H(+) [RHEA:17665]
  Location: Cytoplasm
  Evidence for the pathway: by sequence model
Step 2 of 2: Lipoyl synthase, gene lipA (CHU_3189), UniProt Q11Q84, EC 2.8.1.8
  [[Fe-S] cluster scaffold protein carrying a second [4Fe-4S](2+) cluster] + N(6)-octanoyl-L-lysyl-[protein] + 2 oxidized [2Fe-2S]-[ferredoxin] + 2 S-adenosyl-L-methionine + 4 H(+) = [[Fe-S] cluster scaffold protein] + N(6)-[(R)-dihydrolipoyl]-L-lysyl-[protein] + 4 Fe(3+) + 2 hydrogen sulfide + 2 5'-deoxyadenosine + 2 L-methionine + 2 reduced [2Fe-2S]-[ferredoxin] [RHEA:16585]
  Cofactors: [4Fe-4S] cluster
  Location: Cytoplasm
  Evidence for the pathway: by sequence model
